Thiamine diphosphate biosynthesis in Yersinia pseudotuberculosis serotype O:3 (strain YPIII)

Class: Cofactor biosynthesis

Member: Thiazole synthase, gene thiG (YPK_0343), UniProt B1JJK2, EC 2.8.1.10
  [ThiS sulfur-carrier protein]-C-terminal-Gly-aminoethanethioate + 2-iminoacetate + 1-deoxy-D-xylulose 5-phosphate = [ThiS sulfur-carrier protein]-C-terminal Gly-Gly + 2-[(2R,5Z)-2-carboxy-4-methylthiazol-5(2H)-ylidene]ethyl phosphate + 2 H2O + H(+) [RHEA:26297]
  Location: Cytoplasm
  Evidence for the pathway: by sequence model
Member: tRNA sulfurtransferase, gene thiI (YPK_3250), UniProt B1JID5, EC 2.8.1.4
  [ThiI sulfur-carrier protein]-S-sulfanyl-L-cysteine + a uridine in tRNA + 2 reduced [2Fe-2S]-[ferredoxin] + ATP + H(+) = [ThiI sulfur-carrier protein]-L-cysteine + a 4-thiouridine in tRNA + 2 oxidized [2Fe-2S]-[ferredoxin] + AMP + diphosphate [RHEA:24176]
  [ThiS sulfur-carrier protein]-C-terminal Gly-Gly-AMP + S-sulfanyl-L-cysteinyl-[cysteine desulfurase] + AH2 = [ThiS sulfur-carrier protein]-C-terminal-Gly-aminoethanethioate + L-cysteinyl-[cysteine desulfurase] + A + AMP + 2 H(+) [RHEA:43340]
  Location: Cytoplasm
  Evidence for the pathway: by sequence model
